Organism: Homo sapiens

Receptors in cell-cell communication lists:
- AR (Androgen receptor): listed by MetaLinksDB; metabolite binding; score 820; metabolite activation

Ligand: Nandrolone decanoate